FXYD1 (FXYD domain containing ion transport regulator 1)
Signalling relations curated in SPIKE. Organism: Homo sapiens.

Interacts with: ATP1B1 (IP) [PMID 16189514]